Operon: serX
Organism: Escherichia coli K-12 MG1655
Source: RegulonDB 14.5
Location: 1097565-1097652, reverse strand
Promoter sequences: the transcription start is the capital letter

Genes in order:
1. serX (b1032): tRNA-Ser(GGA)

Transcription units:
- serX, from promoter serXp (sigma70), start -24 from serX, sequence gcgattttttcaaaaagtttgttgacctcaggtcatgatttccctaaattagcgcccgttCcagcaagacaggaacgacaa; activated by Fis; ends at a mapped terminator. Weak evidence.
